EC 2.7.1.33: pantothenate kinase (part 1 of 2)

Other names: ATP:pantothenate 4'-phosphotransferase; D-pantothenate kinase; pantothenate kinase (phosphorylating); pantothenic acid kinase
Class: Transferases (EC 2.-.-.-) > Transferring phosphorus-containing groups (EC 2.7.-.-) > Phosphotransferases with an alcohol group as acceptor (EC 2.7.1.-)
Reaction catalysed:
- (R)-pantothenate + ATP = (R)-4'-phosphopantothenate + ADP + H(+)
Rhea reactions: (R)-pantothenate + ATP = (R)-4'-phosphopantothenate + ADP + H(+) (RHEA:16373)
Cofactors recorded on its proteins: NH4(+) (370), K(+) (370), Mn(2+) (2), Ni(2+) (2)
Pathways recorded on its proteins:
- Cofactor biosynthesis; coenzyme A biosynthesis; CoA from (R)-pantothenate (640)

Swiss-Prot proteins (640 in 582 organisms):
- Acetivibrio thermocellus (strain ATCC 27405 / DSM 1237 / JCM 9322 / NBRC 103400 / NCIMB 10682 / NRRL B-4536 / VPI 7372) (Clostridium thermocellum): coaX (A3DIK9)
- Acholeplasma laidlawii (strain PG-8A): coaX (A9NGI4)
- Acidiphilium cryptum (strain JF-5): coaX (A5FX23)
- Acidobacterium capsulatum (strain ATCC 51196 / DSM 11244 / BCRC 80197 / JCM 7670 / NBRC 15755 / NCIMB 13165 / 161): coaX (C1F227)
- Acidothermus cellulolyticus (strain ATCC 43068 / DSM 8971 / 11B): coaX (A0LRC9)
- Acidovorax ebreus (strain TPSY) (Diaphorobacter sp. (strain TPSY)): coaX (B9MCN0)
- Acidovorax sp. (strain JS42): coaX (A1W3F9)
- Acinetobacter baumannii (strain AB0057): coaX (B7I784)
- Acinetobacter baumannii (strain AB307-0294): coaX (B7GZ77)
- Acinetobacter baumannii (strain ACICU): coaX (B2HUI9)
- Acinetobacter baumannii (strain ATCC 17978 / DSM 105126 / CIP 53.77 / LMG 1025 / NCDC KC755 / 5377): coaX (A3M2T7)
- Acinetobacter baumannii (strain AYE): coaX (B0V8C7)
- Acinetobacter baumannii (strain SDF): coaX (B0VU08)
- Acinetobacter baylyi (strain ATCC 33305 / BD413 / ADP1): coaX (Q6FDW7)
- Actinobacillus pleuropneumoniae serotype 3 (strain JL03): coaA (B0BRA6)
- Actinobacillus pleuropneumoniae serotype 5b (strain L20): coaA (A3N2G1)
- Actinobacillus pleuropneumoniae serotype 7 (strain AP76): coaA (B3GYJ4)
- Actinobacillus succinogenes (strain ATCC 55618 / DSM 22257 / CCUG 43843 / 130Z): coaA (A6VKH8)
- Afipia carboxidovorans (strain ATCC 49405 / DSM 1227 / KCTC 32145 / OM5) (Oligotropha carboxidovorans): coaA (B6JCG7)
- Agathobacter rectalis (strain ATCC 33656 / DSM 3377 / JCM 17463 / KCTC 5835 / VPI 0990) (Eubacterium rectale): coaX (C4Z9L7)
- Agrobacterium fabrum (strain C58 / ATCC 33970) (Agrobacterium tumefaciens (strain C58)): coaA (Q8UJ92)
- Akkermansia muciniphila (strain ATCC BAA-835 / DSM 22959 / JCM 33894 / BCRC 81048 / CCUG 64013 / CIP 107961 / Muc): coaX (B2UQS1)
- Albidiferax ferrireducens (strain ATCC BAA-621 / DSM 15236 / T118) (Rhodoferax ferrireducens): coaX (Q21SD6)
- Alcanivorax borkumensis (strain ATCC 700651 / DSM 11573 / NCIMB 13689 / SK2): coaX (Q0VSN1)
- Alkalilimnicola ehrlichii (strain ATCC BAA-1101 / DSM 17681 / MLHE-1): coaX (Q0ABJ2)
- Alkaliphilus metalliredigens (strain QYMF): coaX (A6TWN2)
- Alkaliphilus oremlandii (strain OhILAs) (Clostridium oremlandii (strain OhILAs)): coaX (A8MLU1)
- Anaeromyxobacter dehalogenans (strain 2CP-C): coaX (Q2IKH9)
- Anaeromyxobacter dehalogenans (strain ATCC BAA-258 / DSM 21875 / 2CP-1): coaX (B8J561)
- Anaeromyxobacter sp. (strain Fw109-5): coaX (A7HAE1)
- Anaeromyxobacter sp. (strain K): coaX (B4UJZ9)
- Anaplasma marginale (strain Florida): coaX (B9KHW8)
- Anaplasma marginale (strain St. Maries): coaX (Q5PBF7)
- Anaplasma phagocytophilum (strain HZ): coaX (Q2GJ76)
- Aquifex aeolicus (strain VF5): coaX (O67753)
- Arabidopsis thaliana (Mouse-ear cress): PANK1 (O80765), PANK2 (Q8L5Y9)
- Aromatoleum aromaticum (strain DSM 19018 / LMG 30748 / EbN1) (Azoarcus sp. (strain EbN1)): coaX (Q5P2L1)
- Azoarcus olearius: coaX (A1K3E5)
- Azobacteroides pseudotrichonymphae genomovar. CFP2: coaX (B6YQ14)
- Azorhizobium caulinodans (strain ATCC 43989 / DSM 5975 / JCM 20966 / LMG 6465 / NBRC 14845 / NCIMB 13405 / ORS 571): coaA (A8HYS9)
- Azotobacter vinelandii (strain DJ / ATCC BAA-1303): coaX (C1DKJ6)
- Bacillus anthracis: coaW (Q81PB2), coaX (Q81VX4)
- Bacillus anthracis (strain A0248): coaX (C3P9L2)
- Bacillus anthracis (strain CDC 684 / NRRL 3495): coaX (C3LJ39)
- Bacillus cereus (strain 03BB102): coaX (C1ESZ6)
- Bacillus cereus (strain AH187): coaX (B7HPX7)
- Bacillus cereus (strain AH820): coaW (B7JSQ5), coaX (B7JK73)
- Bacillus cereus (strain ATCC 10987 / NRS 248): coaW (Q736G1), coaX (Q73FE2)
- Bacillus cereus (strain ATCC 14579 / DSM 31 / CCUG 7414 / JCM 2152 / NBRC 15305 / NCIMB 9373 / NCTC 2599 / NRRL B-3711): coaW (Q81C81), coaX (Q81J81)
- Bacillus cereus (strain B4264): coaW (B7H5Z8), coaX (B7HJ05)
- Bacillus cereus (strain G9842): coaW (B7IKP3), coaX (B7ISX6)
- Bacillus cereus (strain ZK / E33L): coaW (Q63A51), coaX (Q63HD3)
- Bacillus cytotoxicus (strain DSM 22905 / CIP 110041 / 391-98 / NVH 391-98): coaX (A7GJX8)
- Bacillus licheniformis (strain ATCC 14580 / DSM 13 / JCM 2505 / CCUG 7422 / NBRC 12200 / NCIMB 9375 / NCTC 10341 / NRRL NRS-1264 / Gibson 46): coaX (Q65PF1)
- Bacillus mycoides (strain KBAB4) (Bacillus weihenstephanensis): coaX (A9VN79)
- Bacillus subtilis (strain 168): coaA (P54556), coaX (P37564)
- Bacillus thuringiensis (strain Al Hakam): coaX (A0R8D8)
- Bacillus thuringiensis subsp. konkukian (strain 97-27): coaW (Q6HHK0), coaX (Q6HPV1)
- Bacillus velezensis (strain DSM 23117 / BGSC 10A6 / LMG 26770 / FZB42) (Bacillus amyloliquefaciens subsp. plantarum): coaA (A7Z6C4), coaX (A7Z0J3)
- Bacteroides fragilis (strain ATCC 25285 / DSM 2151 / CCUG 4856 / JCM 11019 / LMG 10263 / NCTC 9343 / Onslow / VPI 2553 / EN-2): coaX (Q5LGL2)
- Bacteroides fragilis (strain YCH46): coaX (Q64XF4)
- Bacteroides thetaiotaomicron (strain ATCC 29148 / DSM 2079 / JCM 5827 / CCUG 10774 / NCTC 10582 / VPI-5482 / E50): coaX (Q89ZL1)
- Bartonella bacilliformis (strain ATCC 35685 / KC583 / Herrer 020/F12,63): coaA (A1UU59)
- Bdellovibrio bacteriovorus (strain ATCC 15356 / DSM 50701 / NCIMB 9529 / HD100): coaX (Q6MHI0)
- Bifidobacterium adolescentis (strain ATCC 15703 / DSM 20083 / NCTC 11814 / E194a): coaX (A1A0M5)
- Bifidobacterium animalis subsp. lactis (strain AD011): coaX (B8DTP8)
- Bifidobacterium longum (strain DJO10A): coaX (B3DT97)
- Bifidobacterium longum (strain NCC 2705): coaX (Q8G558)
- Bifidobacterium longum subsp. infantis (strain ATCC 15697 / DSM 20088 / JCM 1222 / NCTC 11817 / S12): coaX (B7GUD5)
- Bordetella avium (strain 197N): coaX (Q2L1G9)
- Bordetella bronchiseptica (strain ATCC BAA-588 / NCTC 13252 / RB50) (Alcaligenes bronchisepticus): coaX (O88005)
- Bordetella pertussis (strain Tohama I / ATCC BAA-589 / NCTC 13251): coaX (Q45338)
- Bordetella petrii (strain ATCC BAA-461 / DSM 12804 / CCUG 43448 / CIP 107267 / Se-1111R): coaX (A9IH79)
- Borrelia garinii subsp. bavariensis (strain ATCC BAA-2496 / DSM 23469 / PBi) (Borreliella bavariensis): coaX (Q660Z6)
- Borrelia hermsii (strain HS1 / DAH): coaX (B2S0M7)
- Borreliella afzelii (strain PKo) (Borrelia afzelii): coaX (Q0SMY2)
- Borreliella burgdorferi (strain ATCC 35210 / DSM 4680 / CIP 102532 / B31) (Borrelia burgdorferi): coaX (O51477)
- Bos taurus (Bovine): PANK3 (Q08DA5)
- Bradyrhizobium diazoefficiens (strain JCM 10833 / BCRC 13528 / IAM 13628 / NBRC 14792 / USDA 110): coaA (Q89WM2)
- Bradyrhizobium sp. (strain BTAi1 / ATCC BAA-1182): coaA (A5E8E3)
- Bradyrhizobium sp. (strain ORS 278): coaA (A4YJV7)
- Brevibacillus brevis (strain 47 / JCM 6285 / NBRC 100599): coaA (C0Z7P4), coaX (C0ZHH0)
- Brucella abortus (strain 2308): coaA (Q2YQY6)
- Brucella abortus (strain S19): coaA (B2S986)
- Brucella abortus biovar 1 (strain 9-941): coaA (Q57AH1)
- Brucella anthropi (strain ATCC 49188 / DSM 6882 / CCUG 24695 / JCM 21032 / LMG 3331 / NBRC 15819 / NCTC 12168 / Alc 37) (Ochrobactrum anthropi): coaA (A6WX50)
- Brucella canis (strain ATCC 23365 / NCTC 10854 / RM-666): coaA (A9M9S1)
- Brucella melitensis biotype 1 (strain ATCC 23456 / CCUG 17765 / NCTC 10094 / 16M): coaA (P63808)
- Brucella melitensis biotype 2 (strain ATCC 23457): coaA (C0RFX5)
- Brucella ovis (strain ATCC 25840 / 63/290 / NCTC 10512): coaA (A5VT45)
- Brucella suis (strain ATCC 23445 / NCTC 10510): coaA (B0CJI8)
- Brucella suis biovar 1 (strain 1330): coaA (P63809)
- Burkholderia ambifaria (strain ATCC BAA-244 / DSM 16087 / CCUG 44356 / LMG 19182 / AMMD) (Burkholderia cepacia (strain AMMD)): coaX (Q0BBG3)
- Burkholderia ambifaria (strain MC40-6): coaX (B1YNP3)
- Burkholderia cenocepacia (strain ATCC BAA-245 / DSM 16553 / LMG 16656 / NCTC 13227 / J2315 / CF5610) (Burkholderia cepacia (strain J2315)): coaX (B4E9P3)
- Burkholderia cenocepacia (strain HI2424): coaX (A0KAX6)
- Burkholderia lata (strain ATCC 17760 / DSM 23089 / LMG 22485 / NCIMB 9086 / R18194 / 383): coaX (Q39CH4)
- Burkholderia mallei (strain ATCC 23344): coaX (Q62MZ8)
- Burkholderia mallei (strain NCTC 10229): coaX (A2S5X1)
- Burkholderia mallei (strain NCTC 10247): coaX (A3MR36)
- Burkholderia mallei (strain SAVP1): coaX (A1V034)
- Burkholderia multivorans (strain ATCC 17616 / 249): coaX (A9AEF0)
- Burkholderia orbicola (strain AU 1054): coaX (Q1BT63)
- Burkholderia orbicola (strain MC0-3): coaX (B1JZB2)
- Burkholderia pseudomallei (strain 1106a): coaX (A3NQV8)
- Burkholderia pseudomallei (strain 668): coaX (A3N559)
- Burkholderia pseudomallei (strain K96243): coaX (Q63XZ2)
- Burkholderia thailandensis (strain ATCC 700388 / DSM 13276 / CCUG 48851 / CIP 106301 / E264): coaX (Q2T1M2)
- Burkholderia vietnamiensis (strain G4 / LMG 22486) (Burkholderia cepacia (strain R1808)): coaX (A4JI88)
- Caldanaerobacter subterraneus subsp. tengcongensis (strain DSM 15242 / JCM 11007 / NBRC 100824 / MB4) (Thermoanaerobacter tengcongensis): coaX (Q8R7M2)
- Campylobacter hominis (strain ATCC BAA-381 / DSM 21671 / CCUG 45161 / LMG 19568 / NCTC 13146 / CH001A): coaX (A7I3S0)
- Campylobacter jejuni (strain RM1221): coaX (Q5HW73)
- Campylobacter jejuni subsp. jejuni serotype O:2 (strain ATCC 700819 / NCTC 11168): coaX (Q0PBB6)
- Carboxydothermus hydrogenoformans (strain ATCC BAA-161 / DSM 6008 / Z-2901): coaX (Q3A9L7)
- Caulobacter sp. (strain K31): coaX (B0SZ33)
- Caulobacter vibrioides (strain ATCC 19089 / CIP 103742 / CB 15) (Caulobacter crescentus): coaX (Q9A6Z1)
- Cellvibrio japonicus (strain Ueda107) (Pseudomonas fluorescens subsp. cellulosa): coaX (B3PK21)
- Cereibacter sphaeroides (strain ATCC 17023 / DSM 158 / JCM 6121 / CCUG 31486 / LMG 2827 / NBRC 12203 / NCIMB 8253 / ATH 2.4.1.) (Rhodobacter sphaeroides): coaX (Q3J3E2)
- Cereibacter sphaeroides (strain ATCC 17025 / ATH 2.4.3) (Rhodobacter sphaeroides): coaX (A4WU16)
- Cereibacter sphaeroides (strain ATCC 17029 / ATH 2.4.9) (Rhodobacter sphaeroides): coaX (A3PIY7)
- Cereibacter sphaeroides (strain KD131 / KCTC 12085) (Rhodobacter sphaeroides): coaX (B9KQX9)
- Chelativorans sp. (strain BNC1): coaA (Q11CK5)
- Chlorobaculum parvum (strain DSM 263 / NCIMB 8327) (Chlorobium vibrioforme subsp. thiosulfatophilum): coaX (B3QMM1)
- Chlorobaculum tepidum (strain ATCC 49652 / DSM 12025 / NBRC 103806 / TLS) (Chlorobium tepidum): coaX (Q8KCK7)
- Chlorobium chlorochromatii (strain CaD3): coaX (Q3AR95)
- Chlorobium luteolum (strain DSM 273 / BCRC 81028 / 2530) (Pelodictyon luteolum): coaX (Q3B314)
- Christiangramia forsetii (strain DSM 17595 / CGMCC 1.15422 / KT0803) (Gramella forsetii): coaX (A0M5N3)
- Chromobacterium violaceum (strain ATCC 12472 / DSM 30191 / JCM 1249 / CCUG 213 / NBRC 12614 / NCIMB 9131 / NCTC 9757 / MK): coaX (Q7P0S9)
- Chromohalobacter israelensis (strain ATCC BAA-138 / DSM 3043 / CIP 106854 / NCIMB 13768 / 1H11) (Chromohalobacter salexigens): coaX (Q1R0I9)
- Citrifermentans bemidjiense (strain ATCC BAA-1014 / DSM 16622 / JCM 12645 / Bem) (Geobacter bemidjiensis): coaX (B5EF22)
- Citrobacter koseri (strain ATCC BAA-895 / CDC 4225-83 / SGSC4696): coaA (A8AKV0)
- Clavibacter michiganensis subsp. michiganensis (strain NCPPB 382): coaA (A5CU73)
- Clavibacter sepedonicus (Clavibacter michiganensis subsp. sepedonicus): coaA (B0RD37)
- Clostridioides difficile (strain 630) (Peptoclostridium difficile): coaX (Q181F7)
- Clostridium acetobutylicum (strain ATCC 824 / DSM 792 / JCM 1419 / IAM 19013 / LMG 5710 / NBRC 13948 / NRRL B-527 / VKM B-1787 / 2291 / W): coaX (Q97EB4)
- Clostridium beijerinckii (strain ATCC 51743 / NCIMB 8052) (Clostridium acetobutylicum): coaX (A6LPL2)
- Clostridium botulinum (strain 657 / Type Ba4): coaX (C3KVU3)
- Clostridium botulinum (strain ATCC 19397 / Type A): coaX (A7FZA9)
- Clostridium botulinum (strain Alaska E43 / Type E3): coaX (B2UXU6)
- Clostridium botulinum (strain Eklund 17B / Type B): coaX (B2TI22)
- Clostridium botulinum (strain Hall / ATCC 3502 / NCTC 13319 / Type A): coaX (A5I7P8)
- Clostridium botulinum (strain Kyoto / Type A2): coaX (C1FNC9)
- Clostridium botulinum (strain Langeland / NCTC 10281 / Type F): coaX (A7GJB7)
- Clostridium botulinum (strain Loch Maree / Type A3): coaX (B1KTC5)
- Clostridium botulinum (strain Okra / Type B1): coaX (B1IGY0)
- Clostridium kluyveri (strain ATCC 8527 / DSM 555 / NBRC 12016 / NCIMB 10680 / K1): coaX (A5N4K7)
- Clostridium kluyveri (strain NBRC 12016): coaX (B9DY69)
- Clostridium novyi (strain NT): coaX (A0PXN1)
- Clostridium perfringens (strain 13 / Type A): coaX (Q8XHL5)
- Clostridium perfringens (strain ATCC 13124 / DSM 756 / JCM 1290 / NCIMB 6125 / NCTC 8237 / Type A): coaX (Q0TMI4)
- Clostridium perfringens (strain SM101 / Type A): coaX (Q0SQ83)
- Clostridium tetani (strain Massachusetts / E88): coaX (Q899H1)
- Colwellia psychrerythraea (strain 34H / ATCC BAA-681) (Vibrio psychroerythus): coaX (Q47UY4)
- Corynebacterium aurimucosum (strain ATCC 700975 / DSM 44827 / CIP 107346 / CN-1) (Corynebacterium nigricans): coaA (C3PFC1)
- Corynebacterium diphtheriae (strain ATCC 700971 / NCTC 13129 / Biotype gravis): coaA (Q6NI48)
- Corynebacterium efficiens (strain DSM 44549 / YS-314 / AJ 12310 / JCM 11189 / NBRC 100395): coaA (Q8FQR2)
- Corynebacterium glutamicum (strain ATCC 13032 / DSM 20300 / JCM 1318 / BCRC 11384 / CCUG 27702 / LMG 3730 / NBRC 12168 / NCIMB 10025 / NRRL B-2784 / 534): coaA (Q8NRQ2)
- Corynebacterium glutamicum (strain R): coaA (A4QCW5)
- Corynebacterium jeikeium (strain K411): coaA (Q4JU68)
- Coxiella burnetii (strain CbuG_Q212) (Coxiella burnetii (strain Q212)): coaA (B6J2J7)
- Coxiella burnetii (strain CbuK_Q154) (Coxiella burnetii (strain Q154)): coaA (B6J596)
- Coxiella burnetii (strain Dugway 5J108-111): coaA (A9KD67)
- Coxiella burnetii (strain RSA 331 / Henzerling II): coaA (A9NAJ3)
- Coxiella burnetii (strain RSA 493 / Nine Mile phase I): coaA (Q83EV9)
- Cronobacter sakazakii (strain ATCC BAA-894) (Enterobacter sakazakii): coaA (A7MQP3)
- Cupriavidus metallidurans (strain ATCC 43123 / DSM 2839 / NBRC 102507 / CH34) (Ralstonia metallidurans): coaX (Q1LSB6)
- Cupriavidus pinatubonensis (strain JMP 134 / LMG 1197) (Cupriavidus necator (strain JMP 134)): coaX (Q477E8)
- Cupriavidus taiwanensis (strain DSM 17343 / BCRC 17206 / CCUG 44338 / CIP 107171 / LMG 19424 / R1) (Ralstonia taiwanensis (strain LMG 19424)): coaX (B2AG52)
- Cutibacterium acnes (strain DSM 16379 / KPA171202) (Propionibacterium acnes): coaA (Q6A6T7)
- Cytophaga hutchinsonii (strain ATCC 33406 / DSM 1761 / CIP 103989 / NBRC 15051 / NCIMB 9469 / D465): coaX (Q11Q02)
- Dechloromonas aromatica (strain RCB): coaX (Q479J6)
- Dehalococcoides mccartyi (strain ATCC BAA-2100 / JCM 16839 / KCTC 5957 / BAV1): coaX (A5FS34)
- Dehalococcoides mccartyi (strain ATCC BAA-2266 / KCTC 15142 / 195) (Dehalococcoides ethenogenes (strain 195)): coaX (Q3Z9C7)
- Dehalococcoides mccartyi (strain CBDB1): coaX (Q3ZZH1)
- Deinococcus geothermalis (strain DSM 11300 / CIP 105573 / AG-3a): coaX (Q1IXJ0)
- Deinococcus radiodurans (strain ATCC 13939 / DSM 20539 / JCM 16871 / CCUG 27074 / LMG 4051 / NBRC 15346 / NCIMB 9279 / VKM B-1422 / R1): coaX (Q9RX54)
- Desulfatibacillum aliphaticivorans: coaX (B8FMB1)
- Desulfitobacterium hafniense (strain DSM 10664 / DCB-2): coaX (B8FZE5)
- Desulfitobacterium hafniense (strain Y51): coaX (Q251N7)
- Desulforapulum autotrophicum (strain ATCC 43914 / DSM 3382 / VKM B-1955 / HRM2) (Desulfobacterium autotrophicum): coaX (C0QHQ9)
- Desulfosudis oleivorans (strain DSM 6200 / JCM 39069 / Hxd3) (Desulfococcus oleovorans): coaX (A8ZZH7)
- Desulfotalea psychrophila (strain LSv54 / DSM 12343): coaX (Q6AKW8)
- Desulfovibrio desulfuricans (strain ATCC 27774 / DSM 6949 / MB): coaX (B8J468)
- Dichelobacter nodosus (strain VCS1703A): coaX (A5EVK4)
- Dictyoglomus turgidum (strain DSM 6724 / Z-1310): coaX (B8E2Z9)
- Dinoroseobacter shibae (strain DSM 16493 / NCIMB 14021 / DFL 12): coaX (A8LIV9)
- Ectopseudomonas mendocina (strain ymp) (Pseudomonas mendocina): coaX (A4XZA6)
- Ehrlichia canis (strain Jake): coaX (Q3YSS7)
- Ehrlichia chaffeensis (strain ATCC CRL-10679 / Arkansas): coaX (Q2GFQ3)
- Ehrlichia ruminantium (strain Gardel): coaX (Q5FFD0)
- Ehrlichia ruminantium (strain Welgevonden): coaX (Q5HBZ7)
- Elusimicrobium minutum (strain Pei191): coaX (B2KBD0)
- Endomicrobium trichonymphae: coaX (B1GZU1)
- Enterobacter sp. (strain 638): coaA (A4W599)
- Enterococcus faecalis (strain ATCC 700802 / V583): coaA (Q839J7)
- Erwinia tasmaniensis (strain DSM 17950 / CFBP 7177 / CIP 109463 / NCPPB 4357 / Et1/99): coaA (B2VG89)
- Erythrobacter litoralis (strain HTCC2594): coaX (Q2NA81)
- Escherichia coli (strain 55989 / EAEC): coaA (B7LA72)
- Escherichia coli (strain K12 / DH10B): coaA (B1XBY1)
- Escherichia coli (strain K12 / MC4100 / BW2952): coaA (C5A0R9)
- Escherichia coli (strain K12): coaA (P0A6I3)
- Escherichia coli (strain SMS-3-5 / SECEC): coaA (B1LNT0)
- Escherichia coli (strain UTI89 / UPEC): coaA (Q1R5X9)
- Escherichia coli O127:H6 (strain E2348/69 / EPEC): coaA (B7UNV0)
- Escherichia coli O139:H28 (strain E24377A / ETEC): coaA (A7ZUJ0)
- Escherichia coli O157:H7: coaA (P0A6I5)
- Escherichia coli O17:K52:H18 (strain UMN026 / ExPEC): coaA (B7NFR9)
- Escherichia coli O1:K1 / APEC: coaA (A1AIF2)
- Escherichia coli O45:K1 (strain S88 / ExPEC): coaA (B7MIW5)
- Escherichia coli O6:H1 (strain CFT073 / ATCC 700928 / UPEC): coaA (P0A6I4)
- Escherichia coli O6:K15:H31 (strain 536 / UPEC): coaA (Q0TA86)
- Escherichia coli O7:K1 (strain IAI39 / ExPEC): coaA (B7NR61)
- Escherichia coli O8 (strain IAI1): coaA (B7M726)
- Escherichia coli O81 (strain ED1a): coaA (B7MR65)
- Escherichia coli O9:H4 (strain HS): coaA (A8A778)
- Escherichia fergusonii (strain ATCC 35469 / DSM 13698 / CCUG 18766 / IAM 14443 / JCM 21226 / LMG 7866 / NBRC 102419 / NCTC 12128 / CDC 0568-73): coaA (B7LUM3)
- Exiguobacterium artemiae (strain DSM 17290 / CCUG 55495 / CIP 109462 / JCM 13490 / 255-15) (Exiguobacterium sibiricum): coaX (B1YGQ7)
- Exiguobacterium sp. (strain ATCC BAA-1283 / AT1b): coaX (C4KZT8)
- Fervidobacterium nodosum (strain ATCC 35602 / DSM 5306 / Rt17-B1): coaX (A7HM80)
- Finegoldia magna (strain ATCC 29328 / DSM 20472 / WAL 2508) (Peptostreptococcus magnus): coaX (B0S218)
- Flavobacterium johnsoniae (strain ATCC 17061 / DSM 2064 / JCM 8514 / BCRC 14874 / CCUG 350202 / NBRC 14942 / NCIMB 11054 / UW101) (Cytophaga johnsonae): coaX (A5FK26)
- Flavobacterium psychrophilum (strain ATCC 49511 / DSM 21280 / CIP 103535 / JIP02/86): coaX (A6H2B4)
- Francisella tularensis subsp. holarctica (strain LVS): coaX1 (Q2A4C9), coaX2 (Q2A1V2)
- Francisella tularensis subsp. holarctica (strain OSU18): coaX1 (Q0BMQ8), coaX2 (Q0BKJ6)
- Francisella tularensis subsp. tularensis (strain FSC 198): coaX1 (Q14JW3), coaX2 (Q14GK8)
- Francisella tularensis subsp. tularensis (strain SCHU S4 / Schu 4): coaX1 (Q5NIG0), coaX2 (Q5NF55)
- Frankia alni (strain DSM 45986 / CECT 9034 / ACN14a): coaX (Q0RB90)
- Frankia casuarinae (strain DSM 45818 / CECT 9043 / HFP020203 / CcI3): coaX (Q2J4R7)
- Fusobacterium nucleatum subsp. nucleatum (strain ATCC 25586 / DSM 15643 / BCRC 10681 / CIP 101130 / JCM 8532 / KCTC 2640 / LMG 13131 / VPI 4355): coaX (Q8RFE4)
- Geobacillus kaustophilus (strain HTA426): coaX (Q5L3T0)
- Geobacillus sp. (strain WCH70): coaX (C5D391)
- Geobacillus thermodenitrificans (strain NG80-2): coaX (A4IJE6)
- Geobacter metallireducens (strain ATCC 53774 / DSM 7210 / GS-15): coaX (Q39U59)
- Geobacter sp. (strain M21): coaX (C6E791)
- Geobacter sulfurreducens (strain ATCC 51573 / DSM 12127 / PCA): coaX (Q74BU2)
- Geotalea daltonii (strain DSM 22248 / JCM 15807 / FRC-32) (Geobacter daltonii): coaX (B9LZI6)
- Geotalea uraniireducens (strain Rf4) (Geobacter uraniireducens): coaX (A5G5C1)
- Gillisella ampelina (strain ATCC BAA-846 / DSM 112012 / S4) (Agrobacterium vitis): coaA (B9JXX1)
- Gloeobacter violaceus (strain ATCC 29082 / PCC 7421): coaX (Q7NCI5)
- Gluconobacter oxydans (strain 621H) (Gluconobacter suboxydans): coaX (Q5FUV0)
- Granulibacter bethesdensis (strain ATCC BAA-1260 / CGDNIH1): coaX (Q0BSL7)
- Haemophilus ducreyi (strain 35000HP / ATCC 700724): coaA (Q7VPK9)
- Haemophilus influenzae (strain ATCC 51907 / DSM 11121 / KW20 / Rd): coaA (P44793)
- Hahella chejuensis (strain KCTC 2396): coaX (Q2S8Z5)
- Halalkalibacterium halodurans (strain ATCC BAA-125 / DSM 18197 / FERM 7344 / JCM 9153 / C-125) (Bacillus halodurans): coaA (Q9K8X7), coaX (Q9KGH5)
- Halorhodospira halophila (strain DSM 244 / SL1) (Ectothiorhodospira halophila (strain DSM 244 / SL1)): coaX (A1WVD8)
- Halothermothrix orenii (strain H 168 / OCM 544 / DSM 9562): coaX (B8D075)
- Hamiltonella defensa subsp. Acyrthosiphon pisum (strain 5AT): coaA (C4K6Z7)
- Helicobacter hepaticus (strain ATCC 51449 / 3B1): coaX (Q7VJU3)
- Helicobacter pylori (strain ATCC 700392 / 26695) (Campylobacter pylori): coaX (O25533)
- Helicobacter pylori (strain HPAG1): coaX (Q1CT10)
- Helicobacter pylori (strain J99 / ATCC 700824) (Campylobacter pylori J99): coaX (Q9ZKY6)
- Herminiimonas arsenicoxydans: coaX (A4G9B3)
- Histophilus somni (strain 129Pt) (Haemophilus somnus): coaA (Q0I1U8)
- Histophilus somni (strain 2336) (Haemophilus somnus): coaA (B0UV22)
- Homo sapiens (Human): PANK1 (Q8TE04), PANK2 (Q9BZ23), PANK3 (Q9H999)
- Hydrogenovibrio crunogenus (strain DSM 25203 / XCL-2) (Thiomicrospira crunogena): coaX (Q31E86)
- Hyphomonas neptunium (strain ATCC 15444): coaX (Q0C1C9)
- Idiomarina loihiensis (strain ATCC BAA-735 / DSM 15497 / L2-TR): coaX (Q5QY78)
- Jannaschia sp. (strain CCS1): coaX (Q28T47)
- Janthinobacterium sp. (strain Marseille) (Minibacterium massiliensis): coaX (A6T332)
- Klebsiella pneumoniae subsp. pneumoniae (strain ATCC 700721 / MGH 78578): coaA (A6TGN1)
- Klebsiella variicola (strain 342) (Klebsiella pneumoniae): coaA (B5XYG3)
- Koribacter versatilis (strain Ellin345): coaX (Q1IVF9)
- Kosmotoga olearia (strain ATCC BAA-1733 / DSM 21960 / TBF 19.5.1): coaX (C5CFU0)
- Lachnoclostridium phytofermentans (strain ATCC 700394 / DSM 18823 / ISDg) (Clostridium phytofermentans): coaX (A9KHE4)
- Lacticaseibacillus casei (strain BL23) (Lactobacillus casei): coaA (B3W953)
- Lacticaseibacillus paracasei (strain ATCC 334 / BCRC 17002 / CCUG 31169 / CIP 107868 / KCTC 3260 / NRRL B-441) (Lactobacillus paracasei): coaA (Q036Y4)
- Lactiplantibacillus plantarum (strain ATCC BAA-793 / NCIMB 8826 / WCFS1) (Lactobacillus plantarum): coaA (Q88Y75)
- Lactococcus lactis subsp. cremoris (strain MG1363): coaA (A2RK41)
- Lactococcus lactis subsp. cremoris (strain SK11): coaA (Q02YD2)
- Lactococcus lactis subsp. lactis (strain IL1403) (Streptococcus lactis): coaA (Q9CFM3)
- Laribacter hongkongensis (strain HLHK9): coaX (C1D6Y0)
- Latilactobacillus sakei subsp. sakei (strain 23K) (Lactobacillus sakei subsp. sakei): coaA (Q38ZE2)
- Lawsonia intracellularis (strain PHE/MN1-00): coaX (Q1MS79)
- Legionella pneumophila (strain Corby): coaX (A5IG02)
- Legionella pneumophila (strain Lens): coaX (Q5WXZ6)
- Legionella pneumophila (strain Paris): coaX (Q5X6J2)
- Legionella pneumophila subsp. pneumophila (strain Philadelphia 1 / ATCC 33152 / DSM 7513): coaX (Q5ZX22)
- Leifsonia xyli subsp. xyli (strain CTCB07): coaA (Q6AD31)
- Leptospira borgpetersenii serovar Hardjo-bovis (strain JB197): coaX (Q04V79)
- Leptospira borgpetersenii serovar Hardjo-bovis (strain L550): coaX (Q04Y97)
- Leptospira interrogans serogroup Icterohaemorrhagiae serovar Lai (strain 56601): coaX (Q8F7V9)
- Leptospira interrogans serogroup Icterohaemorrhagiae serovar copenhageni (strain Fiocruz L1-130): coaX (Q72NP0)
- Leptothrix cholodnii (strain ATCC 51168 / LMG 8142 / SP-6) (Leptothrix discophora (strain SP-6)): coaX (B1Y6R5)
